A KEGG ortholog group

## Functional classification
- KEGG Orthology (KO) > Brite Hierarchies > Protein families: signaling and cellular processes > Domain-containing proteins not elsewhere classified
- Domain-containing proteins not elsewhere classified > Pleckstrin homology (PH) domain-containing proteins > Other PH domain-containing proteins

The ortholog described above: pleckstrin homology domain-containing family G member 4
KEGG ortholog K23860
Symbol: PLEKHG4

## Genes in model organisms
- Homo sapiens (human): PLEKHG4B, PLEKHG4
- Mus musculus (house mouse): Plekhg4
- Drosophila melanogaster (fruit fly): CG30440, Pura
- Rattus norvegicus (rat): Plekhg4
- Danio rerio (zebrafish): quoa, quob

## Cross-references
- GO: 0005089

## References
- Ishikawa K et al. An autosomal dominant cerebellar ataxia linked to chromosome 16q22.1 is associated with a single-nucleotide substitution in the 5' untranslated region of the gene encoding a protein with spectrin repeat and Rho guanine-nucleotide exchange-factor domains. Am J Hum Genet 77:280-96 (2005) doi:10.1086/432518
